# IMMP1L
Organism: Homo sapiens
Identifier: Q96LU5
Protein name: Mitochondrial inner membrane protease subunit 1

Regulation collected from pathway and interaction resources:
E2F4 (Transcription factor E2F4) regulates transcription of IMMP1L [HTRIdb; PMID 17531812]

Intercellular roles and location: intracellular, transmembrane